Organism: Mus musculus
Source: PhosphoSitePlus regulatory sites

Modified sites with a known effect (1):
- S166 phosphorylation: EDPAKFKsVKTGRGP | domain IP_trans | function: intracellular localization | note: Stimulation of NIH3T3 fibroblasts by PMA or PDGF induced the rapid relocalization of PI-TPalpha to perinuclear Golgi structures. | PMID 10801835

Protein: Pitpna (phosphatidylinositol transfer protein, alpha)
Protein type: Lipid-binding
UniProt: P53810
